Pathway: L-isoleucine biosynthesis
Organism: Corynebacterium diphtheriae (strain ATCC 700971 / NCTC 13129 / Biotype gravis)

Class: Amino-acid biosynthesis

Sub-pathway: L-isoleucine from 2-oxobutanoate
Step 2 of 4: Ketol-acid reductoisomerase (NADP(+)), gene ilvC (DIP1100), UniProt Q6NHN2, EC 1.1.1.86
  (2R)-2,3-dihydroxy-3-methylbutanoate + NADP(+) = (2S)-2-acetolactate + NADPH + H(+) [RHEA:22068]
  (2R,3R)-2,3-dihydroxy-3-methylpentanoate + NADP(+) = (S)-2-ethyl-2-hydroxy-3-oxobutanoate + NADPH + H(+) [RHEA:13493]
  Cofactors: Mg(2+)
  Evidence for the pathway: by sequence model
Step 3 of 4: Dihydroxy-acid dehydratase, gene ilvD (DIP1096), UniProt Q6NHN6, EC 4.2.1.9
  (2R)-2,3-dihydroxy-3-methylbutanoate => 3-methyl-2-oxobutanoate + H2O [RHEA:24809]
  (2R,3R)-2,3-dihydroxy-3-methylpentanoate => (S)-3-methyl-2-oxopentanoate + H2O [RHEA:27694]
  Cofactors: [2Fe-2S] cluster, Mg(2+)
  Function: Functions in the biosynthesis of branched-chain amino acids. Catalyzes the dehydration of (2R,3R)-2,3-dihydroxy-3-methylpentanoate (2,3-dihydroxy-3-methylvalerate) into 2-oxo-3-methylpentanoate (2-oxo-3-methylvalerate) and of (2R)-2,3-dihydroxy-3-methylbutanoate (2,3-dihydroxyisovalerate) into 2-oxo-3-methylbutanoate (2-oxoisovalerate), the penultimate precursor to L-isoleucine and L-valine, respectively.
  Evidence for the pathway: by sequence model
